ModelSEED biochemistry: EC 2.A.28

1 reactions.

Na+ [outside] + Bile acid [outside] <=> Na+ [inside] + Bile acid [inside]
  Bile acid transport in via sodium symport, rxn05510; EC 2.A.28.-.-